MNXR205670: reaction in the MetaNetX namespace

Reaction: Dolichol phosphate, human uterine homolog + (GlcNAc)2 (Man)7 (PP-Dol)1 = (GlcNAc)2 (Man)6 (PP-Dol)1 + Dolichyl phosphate D-mannose
Not balanced or not checked.
Compounds:
- Dolichol phosphate, human uterine homolog (MNXM1107956; biggM:dolp_U), C25H43O4P, charge -2, SMILES CC(C)=CCC/C(C)=C/CC/C(C)=C/CC/C(C)=C\CCC(C)CCOP(=O)([O-])[O-]
- (GlcNAc)2 (Man)7 (PP-Dol)1 (MNXM1563772; vmhM:M01897), C25H39N5O29P5*3, charge 0, SMILES [*][C@@H]1O[C@H](COP(=O)(O)O[C@H]2[C@@H](O)[C@H]([*])O[C@@H]2COP(=O)(O)O[C@H]2[C@@H](O)[C@H]([*])O[C@@H]2COP(=O)(O)OP(=O)(O)OP(=O)(O)OC[C@H]2O[C@@H](N3C=NC4=C3N=C(N)NC4=O)[C@H](O)[C@@H]2O)[C@@H](O)[C@H]1O
- (GlcNAc)2 (Man)6 (PP-Dol)1 (MNXM1563771; vmhM:M01896), C25H39N5O29P5*3, charge 0, SMILES [*][C@@H]1O[C@H](COP(=O)(O)O[C@H]2[C@@H](O)[C@H]([*])O[C@@H]2COP(=O)(O)O[C@H]2[C@@H](O)[C@H]([*])O[C@@H]2COP(=O)(O)OP(=O)(O)OP(=O)(O)OC[C@H]2O[C@@H](N3C=NC4=C3N=C(N)NC4=O)[C@H](O)[C@@H]2O)[C@@H](O)[C@H]1O
- Dolichyl phosphate D-mannose (MNXM2667; sabiorkM:6903), C31H55O9P, charge 0, SMILES CC(C)=CCC/C(C)=C/CC/C(C)=C/CC/C(C)=C\CCC(C)CCOP(=O)(O)O[C@@H]1O[C@H](CO)[C@@H](O)[C@H](O)[C@@H]1O

The same reaction in each source database:
- VMH HMR_7275: Dolichyl phosphate D-mannose, human liver homolog + (GlcNAc)2 (Man)6 (PP-Dol)1 => dolichyl phosphate(2-) + (GlcNAc)2 (Man)7 (PP-Dol)1
